N-octanoylglycine (cpd38258) in ModelSEED biochemistry

formula C10H18NO3, charge -1; SMILES CCCCCCCC(=O)NCC(=O)[O-]; InChIKey SAVLIIGUQOSOEP-UHFFFAOYSA-M

Synonyms: (octanoylamino)acetate; 2-octanamidoacetate; N-capryloylglycinate

ChEBI 142681

Formed in:
- Glycine + Octanoyl-CoA <=> CoA + H+ + N-octanoylglycine (rxn55638)
Consumed in:
- O2 + 2 L-Ascorbate + N-octanoylglycine => H2O + 2 H+ + 2 Ascorbate radical + N-octanoyl-(2S)-hydroxyglycine (rxn54508)